Relations of Homo sapiens SH2B2 in Comparative Toxicogenomics Database, through Pathway Commons

SH2B2 is affected by Aflatoxin B2 alpha [PMID 30157460]; Arsenic [PMID 25304211]; FR900359 [PMID 37730182]; N(alpha)-methyl-L-tryptophan [PMID 31054353]; aflatoxin B1 [PMID 30157460]; aripiprazole [PMID 31476115]; bisphenol A [PMID 25047013, 27685785, 30816183]; cadmium atom [PMID 24376830]; niclosamide [PMID 36318118]; ozone [PMID 31476115, 35430440]; paracetamol [PMID 29067470, 33387578]; sunitinib [PMID 31533062]; tamibarotene [PMID 17229644]; valproic acid [PMID 29154799].